Isonicotinoyl-NAD adduct
KEGG compound C21759
Also called: INH-NAD adduct

Properties:
* Formula: C27H32N8O15P2
* Exact mass: 770.1462
* Mol weight: 770.53

Reactions:
* Isonicotinoyl radical + NAD+ <=> Isonicotinoyl-NAD adduct (R11907)

Pathways:
* Drug metabolism - other enzymes (map00983)

Cross-references:
* PubChem: 354264353
